Dtx3 (MGI:MGI:2135752)
GO-CAM causal activity model. Organism: Mus musculus.

Annotated activities:
- Dtx3 acts causally upstream of or within Notch signaling pathway [PMID 11226752]
- Dtx3 has protein binding; input Dtx2 [PMID 11226752]